multiple antibiotic resistance protein MarB
KEGG ortholog K13630
Symbol: marB

Functional classification:
- KEGG Orthology (KO) > Not Included in Pathway or Brite > Unclassified: signaling and cellular processes > Signaling proteins

Genes in model organisms:
- Escherichia coli K-12 MG1655: marB

References:
- Grkovic S et al. Regulation of bacterial drug export systems. Microbiol Mol Biol Rev 66:671-701, table of contents (2002) doi:10.1128/MMBR.66.4.671-701.2002
- Warner DM and Levy SB. Different effects of transcriptional regulators MarA, SoxS and Rob on susceptibility of Escherichia coli to cationic antimicrobial peptides (CAMPs): Rob-dependent CAMP induction of the marRAB operon. Microbiology 156:570-8 (2010) doi:10.1099/mic.0.033415-0
